OptFlux repository model iOD907: Lysine biosynthesis
Organism: Kluyveromyces lactis NRRL Y-1140
9 reactions and 4 genes.

reaction | equation | compartment | EC | gene rule | PMID
R01773 C4 (L-Homoserine+NAD+<=>L-Aspartate4-semialdehyde+NADH+H+) | C00263 L-Homoserine + C00003 NAD+ <=> C00004 NADH + C00080 H+ + C00441_L-Aspartate 4-semialdehyde_C4H7NO3 | mitochondrial | 1.1.1.3 | HOM6_KLULA_KLLA0B03872g | -
R01775 C4 (L-Homoserine+NADP+<=>L-Aspartate4-semialdehyde+NADPH+H+) | C00263 L-Homoserine + C00006 NADP+ <=> C00005 NADPH + C00080 H+ + C00441_L-Aspartate 4-semialdehyde_C4H7NO3 | mitochondrial | 1.1.1.3 | HOM6_KLULA_KLLA0B03872g | -
R04371 C4 (Homoisocitrate<=>(Z)-But-1-ene-1,2,4-tricarboxylate+H2O) | C05662 Homoisocitrate <=> C00001 H2O + C04002 (Z)-But-1-ene-1,2,4-tricarboxylate | mitochondrial | 4.2.1.114, 4.2.1.36 | LYS4_KLLA0C15125g | -
R03444 C4 ((R)-2-Hydroxybutane-1,2,4-tricarboxylate<=>(Z)-But-1-ene-1,2,4-tricarboxylate+H2O) | C01251 (R)-2-Hydroxybutane-1,2,4-tricarboxylate <=> C00001 H2O + C04002 (Z)-But-1-ene-1,2,4-tricarboxylate | mitochondrial | 4.2.1.114 | LYS4_KLLA0C15125g | -
R03098 C3 (L-2-Aminoadipate+ATP=>L-2-Aminoadipateadenylate+Diphosphate) | C00956 L-2-Aminoadipate + C00002 ATP => C00013 Diphosphate + C05560_L-2-Aminoadipate adenylate_C16H23N6O10P | cytoplasmic | 1.2.1.31 | LYS2_KLLA0B09218g | -
R04863 C3 (L-2-Aminoadipateadenylate+Holo-Lys2<=>alpha-Aminoadipoyl-S-acylenzyme+AMP) | C05560_L-2-Aminoadipate adenylate_C16H23N6O10P + C11482 Holo-Lys2 HSR <=> C05535_alpha-Aminoadipoyl-S-acyl enzyme_C6H10NO3SR + C00020 AMP | cytoplasmic | 1.2.1.31 | LYS2_KLLA0B09218g | -
R04390 C3 (alpha-Aminoadipoyl-S-acylenzyme+NADPH+H+=>L-2-Aminoadipate6-semialdehyde+Holo-Lys2+NADP+) | C05535_alpha-Aminoadipoyl-S-acyl enzyme_C6H10NO3SR + C00005 NADPH + C00080 H+ => C11482 Holo-Lys2 HSR + C04076_L-2-Aminoadipate 6-semialdehyde_C6H11NO3 + C00006 NADP+ | cytoplasmic | 1.2.1.31 | LYS2_KLLA0B09218g | -
R01934 C3 (Homoisocitrate+NAD+=>2-Oxoadipate+CO2+NADH+H+) | C05662 Homoisocitrate + C00003 NAD+ => C00011 CO2 + C00004 NADH + C00322 2-Oxoadipate + C00080 H+ | cytoplasmic | 1.1.1.286, 1.1.1.87 | LYS12_KLULA_KLLA0E08339g | -
R01934 C4 (Homoisocitrate+NAD+=>2-Oxoadipate+CO2+NADH+H+) | C05662 Homoisocitrate + C00003 NAD+ => C00011 CO2 + C00004 NADH + C00322 2-Oxoadipate + C00080 H+ | mitochondrial | 1.1.1.87 | LYS12_KLULA_KLLA0E08339g | -

Genes: HOM6_KLULA_KLLA0B03872g, LYS4_KLLA0C15125g, LYS2_KLLA0B09218g, LYS12_KLULA_KLLA0E08339g